PADI2: innate immunity interactions
Curated in InnateDB. Organism: Homo sapiens.

- Enzymatic reaction involving PADI2 and FLG (enzymatic reaction; PADI2 as enzyme, FLG as enzyme target). enzymatic study, PMID 21531719
- Enzymatic reaction involving PADI2 and FLG2 (enzymatic reaction; PADI2 as enzyme, FLG2 as enzyme target). enzymatic study, PMID 21531719